hepta-methyl dotriacontanoic acid (7 methyl branches) (cpd15960) in ModelSEED biochemistry

formula C39H77O2, charge -1, mass 577.0

BiGG hpmdtria

Formed in:
- 2 NADPH + 3 H+ + D-methylmalonyl-CoA + hexa-methyl triacontanoic acid (C30:0, plus 6 methyl branches) <=> H2O + 2 NADP + CoA + CO2 + hepta-methyl dotriacontanoic acid (7 methyl branches) (rxn10731)
Consumed in:
- 2 NADPH + 3 H+ + D-methylmalonyl-CoA + hepta-methyl dotriacontanoic acid (7 methyl branches) <=> H2O + 2 NADP + CoA + CO2 + octa-methyl tetracontatricosanoic acid (C34:0, 8 methyl-branched carbons) (rxn10750)